Ortholog: interleukin 37
KEGG ortholog K05485
Symbol: IL37, IL1F7

Pathways:
Cytokine-cytokine receptor interaction (map04060)
Viral protein interaction with cytokine and cytokine receptor (map04061)

Diseases:
Inflammatory bowel disease (IBD) (H01227)
Ulcerative colitis (H01466)

Functional classification:
KEGG Orthology (KO) > Brite Hierarchies > Protein families: signaling and cellular processes > Cytokines and neuropeptides
Cytokines and neuropeptides > Cytokines > Interleukins

Genes in model organisms:
Homo sapiens (human): IL37

Cross-references:
GO: 0005149

References:
Kumar S et al. Identification and initial characterization of four novel members of the interleukin-1 family. J Biol Chem 275:10308-14 (2000) doi:10.1074/jbc.275.14.10308
